Pathway: CTP biosynthesis via salvage pathway
Organism: Streptococcus pneumoniae (strain ATCC 700669 / Spain 23F-1)

Class: Pyrimidine metabolism

Sub-pathway: CTP from cytidine
Step 1 of 3: Uridine kinase, gene udk (SPN23F11080), UniProt B8ZQ77, EC 2.7.1.48
  uridine + ATP = UMP + ADP + H(+) [RHEA:16825]
  cytidine + ATP = CMP + ADP + H(+) [RHEA:24674]
  Location: Cytoplasm
  Evidence for the pathway: by sequence model
